GRN: innate immunity interactions
Curated in InnateDB. Organism: Homo sapiens.

- GRN interacts with SLPI (physical association). anti tag coimmunoprecipitation, epithelial cell, embryonic kidney cell line, PMID 12526812; affinity chromatography technology, PMID 12526812
- ZFP41 interacts with GRN (physical association). anti tag coimmunoprecipitation, epithelial cell, embryonic kidney cell line, PMID 26186194